Relations of Homo sapiens SCD5 in KEGG, through Pathway Commons
These relations were computed from reaction records, so a cited paper may support only one of the underlying steps.

SCD5 catalyses a step that follows the step catalysed by ACAD8; ACADM; ACADS; ACADSB; ACOX2; AKR1D1; CH25H; CHDH; CYB5R1; CYP17A1; CYP21A2; DEGS1; GUSB; RETSAT; SCLY; SDHA; SRD5A3.
SCD5 catalyses a step that precedes the step catalysed by ACAD8; ACADM [PMID 2565344, 3035565, 8076640, 9620315, 9819701, 20195903 and 1 more]; ACADS [PMID 2565344, 3035565, 8076640, 9620315, 20195903, 20490924]; ACADSB; ACOX2; AKR1D1; CH25H; CHDH; CYB5R1; CYP17A1; CYP21A2; DEGS1; GUSB; RETSAT; SCLY; SDHA; SRD5A3.